C-terminal binding protein 2 (gene CTBP2, UniProt A5D9E5, BMDBP02565)

Organism: Bos taurus
Type: enzyme
General function: Coenzyme transport and metabolism

Associated metabolites:
NADH